Galactarate degradation in Escherichia coli O1:K1 / APEC

Class: Carbohydrate acid metabolism

Sub-pathway: D-glycerate from galactarate
Step 2 of 3: 5-keto-4-deoxy-D-glucarate aldolase, gene garL (Ecok1_31310), UniProt A1AG35, EC 4.1.2.20
  5-dehydro-4-deoxy-D-glucarate = 2-hydroxy-3-oxopropanoate + pyruvate [RHEA:27726]
  2-dehydro-3-deoxy-D-glucarate = 2-hydroxy-3-oxopropanoate + pyruvate [RHEA:10268]
  Cofactors: Mg(2+)
  Evidence for the pathway: by sequence model
